Coenzyme A biosynthesis in Gillisella ampelina (strain ATCC BAA-846 / DSM 112012 / S4) (Agrobacterium vitis)

Class: Cofactor biosynthesis

Sub-pathway: CoA from (R)-pantothenate
Step 1 of 5: Pantothenate kinase, gene coaA (Avi_0039), UniProt B9JXX1, EC 2.7.1.33
  (R)-pantothenate + ATP = (R)-4'-phosphopantothenate + ADP + H(+) [RHEA:16373]
  Location: Cytoplasm
  Evidence for the pathway: by sequence model
Step 4 of 5: Phosphopantetheine adenylyltransferase, gene coaD (Avi_2445), UniProt B9JWW7, EC 2.7.7.3
  (R)-4'-phosphopantetheine + ATP + H(+) = 3'-dephospho-CoA + diphosphate [RHEA:19801]
  Cofactors: Mg(2+)
  Location: Cytoplasm
  Evidence for the pathway: by sequence model
